Starch biosynthesis in Arabidopsis thaliana (Mouse-ear cress)

Class: Glycan biosynthesis

Member: Glucose-1-phosphate adenylyltransferase large subunit 1, chloroplastic, gene ADG2 (At5g19220), UniProt P55229, EC 2.7.7.27
  alpha-D-glucose 1-phosphate + ATP + H(+) = ADP-alpha-D-glucose + diphosphate [RHEA:12120]
  Regulation: Activated by 3'phosphoglycerate, inhibited by orthophosphate. Allosteric regulation.
  Location: Plastid, chloroplast
  Function: This protein plays a role in synthesis of starch. It catalyzes the synthesis of the activated glycosyl donor, ADP-glucose from Glc-1-P and ATP.
Member: Glucose-1-phosphate adenylyltransferase large subunit 2, chloroplastic, gene APL2 (At1g27680), UniProt P55230, EC 2.7.7.27
  alpha-D-glucose 1-phosphate + ATP + H(+) = ADP-alpha-D-glucose + diphosphate [RHEA:12120]
  Regulation: Activated by 3'phosphoglycerate, inhibited by orthophosphate. Allosteric regulation.
  Location: Plastid, chloroplast
  Function: This protein plays a role in synthesis of starch. It catalyzes the synthesis of the activated glycosyl donor, ADP-glucose from Glc-1-P and ATP.
Member: Glucose-1-phosphate adenylyltransferase large subunit 3, chloroplastic, gene APL3 (At4g39210), UniProt P55231, EC 2.7.7.27
  alpha-D-glucose 1-phosphate + ATP + H(+) = ADP-alpha-D-glucose + diphosphate [RHEA:12120]
  Regulation: Activated by 3'phosphoglycerate, inhibited by orthophosphate. Allosteric regulation.
  Location: Plastid, chloroplast
Member: Glucose-1-phosphate adenylyltransferase small subunit, chloroplastic, gene APS1 (At5g48300), UniProt P55228, EC 2.7.7.27
  alpha-D-glucose 1-phosphate + ATP + H(+) = ADP-alpha-D-glucose + diphosphate [RHEA:12120]
  Regulation: Activated by 3'phosphoglycerate, inhibited by orthophosphate. Allosteric regulation.
  Location: Plastid, chloroplast
  Function: This protein plays a role in synthesis of starch. It catalyzes the synthesis of the activated glycosyl donor, ADP-glucose from Glc-1-P and ATP.
Member: Probable fructokinase-3, gene At1g06020, UniProt Q9LNE4, EC 2.7.1.4
  D-fructose + ATP = D-fructose 6-phosphate + ADP + H(+) [RHEA:16125]
Member: Probable fructokinase-2, gene At1g06030, UniProt Q9LNE3, EC 2.7.1.4
  D-fructose + ATP = D-fructose 6-phosphate + ADP + H(+) [RHEA:16125]
Member: Putative fructokinase-8, gene At1g50390, UniProt Q9SX54, EC 2.7.1.4
  D-fructose + ATP = D-fructose 6-phosphate + ADP + H(+) [RHEA:16125]
  Function: May play an important role in maintaining the flux of carbon towards starch formation.
Member: Probable fructokinase-6, chloroplastic, gene At1g66430, UniProt Q9C524, EC 2.7.1.4
  D-fructose + ATP = D-fructose 6-phosphate + ADP + H(+) [RHEA:16125]
  Location: Plastid, chloroplast
  Function: May play an important role in maintaining the flux of carbon towards starch formation.
Member: Probable glucose-1-phosphate adenylyltransferase large subunit, chloroplastic, gene At2g21590, UniProt Q9SIK1, EC 2.7.7.27
  alpha-D-glucose 1-phosphate + ATP + H(+) = ADP-alpha-D-glucose + diphosphate [RHEA:12120]
  Regulation: Activated by 3'phosphoglycerate, inhibited by orthophosphate. Allosteric regulation (By similarity).
  Location: Plastid, chloroplast
  Function: This protein plays a role in synthesis of starch. It catalyzes the synthesis of the activated glycosyl donor, ADP-glucose from Glc-1-P and ATP (By similarity).
Member: Probable fructokinase-1, gene At2g31390, UniProt Q9SID0, EC 2.7.1.4
  D-fructose + ATP = D-fructose 6-phosphate + ADP + H(+) [RHEA:16125]
Member: Probable fructokinase-4, gene At3g59480, UniProt Q9M1B9, EC 2.7.1.4
  D-fructose + ATP = D-fructose 6-phosphate + ADP + H(+) [RHEA:16125]
Member: Probable fructokinase-5, gene At4g10260, UniProt O82616, EC 2.7.1.4
  D-fructose + ATP = D-fructose 6-phosphate + ADP + H(+) [RHEA:16125]
  Function: May play an important role in maintaining the flux of carbon towards starch formation.
Member: Probable fructokinase-7, gene At5g51830, UniProt Q9FLH8, EC 2.7.1.4
  D-fructose + ATP = D-fructose 6-phosphate + ADP + H(+) [RHEA:16125]
Member: Granule-bound starch synthase 1, chloroplastic/amyloplastic, gene GBSS1 (At1g32900), UniProt Q9MAQ0, EC 2.4.1.242
  an NDP-alpha-D-glucose + [(1->4)-alpha-D-glucosyl](n) = [(1->4)-alpha-D-glucosyl](n+1) + a ribonucleoside 5'-diphosphate + H(+) [RHEA:15873]
  Location: Plastid, chloroplast
Member: Isoamylase 1, chloroplastic, gene ISA1 (At2g39930), UniProt O04196, EC 3.2.1.68
  Hydrolysis of (1->6)-alpha-D-glucosidic branch linkages in glycogen, amylopectin and their beta-limit dextrins.
  Location: Plastid, chloroplast
Member: Isoamylase 2, chloroplastic, gene ISA2 (At1g03310), UniProt Q8L735
  Location: Plastid, chloroplast
  Function: Involved in the trimming of pre-amylopectin chains. Accelerates the crystallization of nascent amylopectin molecules during starch synthesis. ISA1 and ISA2 work exclusively together as a multimeric holoenzyme. ISA1-ISA2 removes preferentially branches that are very close to other branches.
Member: Pullulanase 1, chloroplastic, gene PU1 (At5g04360), UniProt Q8GTR4, EC 3.2.1.142
  Hydrolysis of (1->6)-alpha-D-glucosidic linkages in alpha- and beta-limit dextrins of amylopectin and glycogen, and in amylopectin and pullulan.
  Location: Plastid, chloroplast stroma
  Function: Involved in starch degradation and also probably in the trimming of pre-amylopectin chains during starch synthesis.
Member: 1,4-alpha-glucan-branching enzyme 2-1, chloroplastic/amyloplastic, gene SBE2.1 (At2g36390), UniProt O23647, EC 2.4.1.18
  Transfers a segment of a (1->4)-alpha-D-glucan chain to a primary hydroxy group in a similar glucan chain.
  Location: Plastid, chloroplast stroma. Plastid, amyloplast
Member: 1,4-alpha-glucan-branching enzyme 2-2, chloroplastic/amyloplastic, gene SBE2.2 (At5g03650), UniProt Q9LZS3, EC 2.4.1.18
  Transfers a segment of a (1->4)-alpha-D-glucan chain to a primary hydroxy group in a similar glucan chain.
  Location: Plastid, chloroplast stroma. Plastid, amyloplast
  Function: Catalyzes the formation of the alpha-1,6-glucosidic linkages in starch by scission of a 1,4-alpha-linked oligosaccharide from growing alpha-1,4-glucan chains and the subsequent attachment of the oligosaccharide to the alpha-1,6 position.
Member: 1,4-alpha-glucan-branching enzyme 3, chloroplastic/amyloplastic, gene SBE3 (At3g20440), UniProt D2WL32, EC 2.4.1.18
  Transfers a segment of a (1->4)-alpha-D-glucan chain to a primary hydroxy group in a similar glucan chain.
  Location: Plastid, chloroplast stroma. Plastid, amyloplast
  Function: Catalyzes the formation of the alpha-1,6-glucosidic linkages in starch by scission of a 1,4-alpha-linked oligosaccharide from growing alpha-1,4-glucan chains and the subsequent attachment of the oligosaccharide to the alpha-1,6 position. Essential during embryogenesis.
Member: Starch synthase 1, chloroplastic/amyloplastic, gene SS1 (At5g24300), UniProt Q9FNF2, EC 2.4.1.21
  [(1->4)-alpha-D-glucosyl](n) + ADP-alpha-D-glucose = [(1->4)-alpha-D-glucosyl](n+1) + ADP + H(+) [RHEA:18189]
  Location: Plastid, chloroplast. Plastid, amyloplast
  Function: Involved in the synthesis of short glycan chains within amylopectin in leaves. Is required to generate chains up to about a degree of polymerization of 10 (DP10).
Member: Starch synthase 2, chloroplastic/amyloplastic, gene SS2 (At3g01180), UniProt Q9MAC8, EC 2.4.1.21
  [(1->4)-alpha-D-glucosyl](n) + ADP-alpha-D-glucose = [(1->4)-alpha-D-glucosyl](n+1) + ADP + H(+) [RHEA:18189]
  Location: Plastid, chloroplast. Plastid, amyloplast
Member: Starch synthase 3, chloroplastic/amyloplastic, gene SS3 (At1g11720), UniProt F4IAG2, EC 2.4.1.21
  [(1->4)-alpha-D-glucosyl](n) + ADP-alpha-D-glucose = [(1->4)-alpha-D-glucosyl](n+1) + ADP + H(+) [RHEA:18189]
  Location: Plastid, chloroplast. Plastid, amyloplast
Member: Probable starch synthase 4, chloroplastic/amyloplastic, gene SS4 (At4g18240), UniProt Q0WVX5, EC 2.4.1.21
  [(1->4)-alpha-D-glucosyl](n) + ADP-alpha-D-glucose = [(1->4)-alpha-D-glucosyl](n+1) + ADP + H(+) [RHEA:18189] PMID:19666739, PMID:30123236
  Location: Plastid, chloroplast. Plastid, amyloplast. Plastid, chloroplast stroma
  Evidence for the pathway: curator inference
